Reaction: N6-acyl-L-lysine amidohydrolase
KEGG reaction R00545

[Equation]
N6-Acyl-L-lysine + H2O <=> Carboxylate + L-Lysine

[Compounds]
- H2O (C00001, H2O)
- L-Lysine (C00047, C6H14N2O2)
- Carboxylate (C00060, CO2R)
- N6-Acyl-L-lysine (C02444, C7H13N2O3R)

[Substrate-product pairs]
- L-Lysine / N6-Acyl-L-lysine (RC00096)
- Carboxylate / N6-Acyl-L-lysine (RC00328)

[Enzymes]
- acyl-lysine deacylase (EC 3.5.1.17)

[Cross-references]
- RHEA: 24551
